Relations of Homo sapiens DDX1 in Comparative Toxicogenomics Database, through Pathway Commons
Pathway Commons computed the links between genes from records about chemicals. Many just mean that two genes share a chemical or a treatment in the cited papers.

DDX1 has its expression controlled by FGF2 [PMID 37664457].
DDX1 has its state changed by ABCC1 [PMID 12018890, 23052202, 26598702]; AQP7 [PMID 11972053, 32406909]; AQP9 [PMID 11972053, 15336539, 16968895, 19100828, 19341753, 23563754 and 3 more]; AS3MT [PMID 28537708, 32406909]; CSF3 [PMID 22940758, 26598702]; CTSL [PMID 23968587, 32406909]; GSTO1 [PMID 16930657, 32406909]; OGA; PNP [PMID 12928150, 19248796, 32406909]; SLC2A1 [PMID 17064664, 26598702]; SLCO1B1 [PMID 16479312, 32406909].
DDX1 is affected by 1-chloro-2,4-dinitrobenzene; 17beta-hydroxy-17-methylestra-4,9,11-trien-3-one [PMID 17220478]; 2,2',4,4'-Tetrabromodiphenyl ether [PMID 31675489]; 2-amino-14,16-dimethyloctadecan-3-ol [PMID 32044396]; 4,4'-sulfonyldiphenol [PMID 34186270]; Arsenic Trioxide [PMID 25419056, 26598702]; Bisphenol B [PMID 34186270]; FR900359 [PMID 37730182]; Lactic Acid [PMID 30851411]; Resveratrol [PMID 23557933]; all-trans-retinoic acid [PMID 33167477]; arsenite(3-) [PMID 32406909]; atrazine [PMID 22378314]; benzo[a]pyrene [PMID 27901495]; bisphenol A [PMID 26063408, 33670352, 34186270, 34947998]; bisphenol F [PMID 34186270]; dicrotophos [PMID 28302478]; enzyme inhibitor [PMID 23301498]; gallic acid [PMID 34408198]; hydrogen peroxide [PMID 20044591]; ibuprofen [PMID 18351690]; ivermectin [PMID 32959892]; lead(0) [PMID 28903495]; menadione [PMID 20044591]; okadaic acid [PMID 28939011].
DDX1 is affected by ribonucleotide.
DDX1 is in a complex with G3BP1; NDRG1.